# Jun (Jun proto-oncogene, AP-1 transcription factor subunit)

Organism: Mus musculus
Source: PhosphoSitePlus regulatory sites

Modified sites with a known effect (6):
- S63 phosphorylation: KNSDLLTsPDVGLLK | domain Jun | function: activity, induced; sumoylation; molecular association, regulation; acetylation | process: cell differentiation, induced; cell growth, induced; apoptosis, induced; cell motility, altered; transcription, induced; transcription, altered; cell growth, altered | protein binding: HDAC3 (disrupted); EGR1 (induced); NFkB-p65 (induced) | other binding: DNA (induced) | PMID 10788439; 10851065; 12730213; 15122339; 16061693; 16964287; 18443042; 34962918; 36371601
- S73 phosphorylation: VGLLKLAsPELERLI | domain Jun | function: activity, induced; sumoylation; molecular association, regulation; acetylation | process: cell growth, induced; apoptosis, induced; cell motility, altered; transcription, induced; transcription, altered; cell growth, altered | protein binding: HDAC3 (disrupted); NFkB-p65 (induced) | other binding: DNA (induced) | PMID 10788439; 10851065; 12730213; 15122339; 16061693; 16964287; 18443042; 36070687
- T91 phosphorylation: SNGHITTtPTPTQFL | domain Jun | function: molecular association, regulation | protein binding: NPM1 (induced); p14ARF (induced) | PMID 18316603
- T93 phosphorylation: GHITTTPtPTQFLCP | domain Jun | function: molecular association, regulation | protein binding: NPM1 (induced); p14ARF (induced) | PMID 18316603
- K229 sumoylation: HPRLQALkEEPQTVP | domain Jun | function: molecular association, regulation | process: transcription, inhibited | other binding: DNA (disrupted) | PMID 10788439; 23396363
- K257 sumoylation: MESQERIkAERKRMR | domain bZIP_1 | function: molecular association, regulation | process: transcription, inhibited | other binding: DNA (disrupted) | PMID 23396363

Protein type: Oncoprotein; Transcription factor
UniProt: P05627
